MNXR201443: reaction in the MetaNetX namespace

Reaction: (9Z)-hexadecenoyl-CoA + 3-oxosphinganine = N-(9Z-hexadecenoyl)-3-oxosphinganine + H(+) + CoA
Mass and charge balanced.

The same reaction in each source database:
- Rhea 70403: 3-oxosphinganine + (9Z)-hexadecenoyl-CoA = N-(9Z-hexadecenoyl)-3-oxosphinganine + CoA + H(+)
